ATG16 (SGD:S000004769)
Organism: Saccharomyces cerevisiae S288C
Type: Gene Ontology causal activity model

Annotated activities:
- ATG16 acts in nucleophagy [mutant phenotype: PMID 22768199]
- ATG16 acts in C-terminal protein lipidation [mutant phenotype: PMID 17192262]
- ATG16 acts in autophagy of mitochondrion [mutant phenotype: PMID 19793921]
- ATG16 acts in macroautophagy [direct assay: PMID 11897782]
- ATG16 acts in piecemeal microautophagy of the nucleus [mutant phenotype: PMID 18701704]
- ATG16 acts in autophagosome organization [mutant phenotype: PMID 24485455]
- ATG16 acts in cytoplasm to vacuole targeting by the Cvt pathway [mutant phenotype: PMID 17192262]
- ATG16 has protein-macromolecule adaptor activity [mutant phenotype: PMID 11897782]
Other statements:
- ATG16 (contributes to Atg8-family ligase activity) [mutant phenotype: PMID 17192262]
- ATG16 (located in cytoplasm) [high throughput direct assay: PMID 22842922]
- ATG16 (located in cytosol) [high throughput direct assay: PMID 26928762]
- ATG16 (located in nucleus) [high throughput direct assay: PMID 22842922]
- ATG16 (located in phagophore assembly site) [direct assay: PMID 11689437]
- ATG16 (located in phagophore) [direct assay: PMID 23549786]
- ATG16 (located in vacuole-isolation membrane contact site) [direct assay: PMID 23549786]
- ATG16 (part of Atg12-Atg5-Atg16 complex) [direct assay: PMID 11897782]